One subsystem of iMM1415, a genome-scale metabolic model of Mus musculus: 62 reactions.

reaction | equation | compartment | EC | gene rule | PMID
35cGMP nuclear transport | 3',5'-Cyclic GMP [cytosol] <-> 3',5'-Cyclic GMP [nucleus] | several | - | - | -
Acetylcholin transport, nuclear trhough pores | Acetylcholine [nucleus] <-> Acetylcholine [cytosol] | several | - | - | -
N-acetylneuraminate nuclear import | N-Acetylneuraminate [cytosol] -> N-Acetylneuraminate [nucleus] | several | - | - | -
Acetyl CoA transport  nuclear | Acetyl-CoA [cytosol] <-> Acetyl-CoA [nucleus] | several | - | - | -
S-Adenosyl-L-methionine transport, nucleus | S-Adenosyl-L-methionine [cytosol] <-> S-Adenosyl-L-methionine [nucleus] | several | - | - | -
S-Adenosylhomocysteine transport, nucleus | S-Adenosyl-L-homocysteine [cytosol] <-> S-Adenosyl-L-homocysteine [nucleus] | several | - | - | -
ATP diffusion in nucleus | ATP C10H12N5O13P3 [cytosol] <-> ATP C10H12N5O13P3 [nucleus] | several | - | - | -
Choline transport, nuclear through pores | Choline C5H14NO [cytosol] <-> Choline C5H14NO [nucleus] | several | - | - | -
CMP-Sia nuclear export | CMP-N-acetylneuraminate [nucleus] -> CMP-N-acetylneuraminate [cytosol] | several | - | - | -
CO2 nuclear transport via diffusion | CO2 [nucleus] <-> CO2 [cytosol] | several | - | - | -
Cytidine  transport in nucleus | Cytidine [cytosol] <-> Cytidine [nucleus] | several | - | - | -
DITP nuclear transport | DITP(4-) [cytosol] <-> DITP(4-) [nucleus] | several | - | - | -
DNAD transport, nuclear trhough pore | Deamino-NAD+ [cytosol] <-> Deamino-NAD+ [nucleus] | several | - | - | -
DTDP nuclear transport | DTDP C10H13N2O11P2 [cytosol] <-> DTDP C10H13N2O11P2 [nucleus] | several | - | - | -
DTTP diffusion in nucleus | DTTP C10H13N2O14P3 [cytosol] <-> DTTP C10H13N2O14P3 [nucleus] | several | - | - | -
DUDP nuclear transport | DUDP C9H11N2O11P2 [cytosol] <-> DUDP C9H11N2O11P2 [nucleus] | several | - | - | -
DUMP nuclear transport | DUMP C9H11N2O8P [cytosol] <-> DUMP C9H11N2O8P [nucleus] | several | - | - | -
Deoxyuridine  transport in nucleus | Deoxyuridine [cytosol] <-> Deoxyuridine [nucleus] | several | - | - | -
Biocytin transport, nuclear | Biocyt c [cytosol] <-> Biocyt c [nucleus] | several | - | - | -
Biotin transport, nuclear | Biotin [cytosol] <-> Biotin [nucleus] | several | - | - | -
Coenzyme A transport  nuclear | CoA [cytosol] <-> CoA [nucleus] | several | - | - | -
CTP diffusion in nucleus | CTP C9H12N3O14P3 [cytosol] <-> CTP C9H12N3O14P3 [nucleus] | several | - | - | -
DATP diffusion in nucleus | DATP C10H12N5O12P3 [cytosol] <-> DATP C10H12N5O12P3 [nucleus] | several | - | - | -
DCTP diffusion in nucleus | DCTP C9H12N3O13P3 [cytosol] <-> DCTP C9H12N3O13P3 [nucleus] | several | - | - | -
DGTP diffusion in nucleus | DGTP C10H12N5O13P3 [cytosol] <-> DGTP C10H12N5O13P3 [nucleus] | several | - | - | -
DIDP nuclear transport | DIDP; 2'-deoxyinosine-5'-diphosphate(3-) [cytosol] <-> DIDP; 2'-deoxyinosine-5'-diphosphate(3-) [nucleus] | several | - | - | -
Formate transport, nuclear | Formate [cytosol] <-> Formate [nucleus] | several | - | - | -
GMP nuclear transport | GMP C10H12N5O8P [cytosol] <-> GMP C10H12N5O8P [nucleus] | several | - | - | -
GTP diffusion in nucleus | GTP C10H12N5O14P3 [cytosol] <-> GTP C10H12N5O14P3 [nucleus] | several | - | - | -
Hydrogen peroxide nuclear transport | Hydrogen peroxide [cytosol] <-> Hydrogen peroxide [nucleus] | several | - | - | -
H2O transport  nuclear | H2O [nucleus] <-> H2O [cytosol] | several | - | - | -
4-hydroxyretinoic acid transport, Nuclear | 4 hydroxy retinoic acid [cytosol] <-> 4 hydroxy retinoic acid [nucleus] | several | - | - | -
IDP nuclear transport | IDP C10H11N4O11P2 [cytosol] <-> IDP C10H11N4O11P2 [nucleus] | several | - | - | -
ITP nuclear transport | ITP C10H11N4O14P3 [cytosol] <-> ITP C10H11N4O14P3 [nucleus] | several | - | - | -
L-lysine transport, nuclear | L-Lysine [cytosol] <-> L-Lysine [nucleus] | several | - | - | -
Inositol 1,3,4,5,6-pentakisphosphate nuclear transport (diffusion) | 1D myo Inositol 1 3 4 5 6 pentakisphosphate C6H7O21P5 [cytosol] <-> 1D myo Inositol 1 3 4 5 6 pentakisphosphate C6H7O21P5 [nucleus] | several | - | - | -
NAD transport  nuclear through pores | NAD+ [nucleus] <-> NAD+ [cytosol] | several | - | - | -
Ammonia nuclear transport | Ammonium [cytosol] <-> Ammonium [nucleus] | several | - | - | -
1D-myo-Inositol 1,3,4,6-tetrakisphosphate nuclear transport (diffusion) | 1D-myo-Inositol 1,3,4,6-tetrakisphosphate [cytosol] <-> 1D-myo-Inositol 1,3,4,6-tetrakisphosphate [nucleus] | several | - | - | -
NICRNT transport, nuclear trhough pore | Nicotinate D-ribonucleotide [cytosol] <-> Nicotinate D-ribonucleotide [nucleus] | several | - | - | -
NMN transport, nuclear trhough pore | NMN C11H14N2O8P [cytosol] <-> NMN C11H14N2O8P [nucleus] | several | - | - | -
4-oxo-retinoic acid transport, Nuclear | 4-oxo-retonoic acid [cytosol] <-> 4-oxo-retonoic acid [nucleus] | several | - | - | -
13-cis-4-oxo-retinoic acid transport, Nuclear | 13-cis-oxo-retinoic acid [cytosol] <-> 13-cis-oxo-retinoic acid [nucleus] | several | - | - | -
Inositol 1,4-bisphosphate nuclear transport (diffusion) | 1D-myo-Inositol 1,4-bisphosphate [cytosol] <-> 1D-myo-Inositol 1,4-bisphosphate [nucleus] | several | - | - | -
Inositol 1-phosphate nuclear transport (diffusion) | 1D-myo-Inositol 1-phosphate [cytosol] <-> 1D-myo-Inositol 1-phosphate [nucleus] | several | - | - | -
Protein trimethyl lysine transport (nucleus to ER) | Protein N6,N6,N6-trimethyl-L-lysine [nucleus] -> Protein N6,N6,N6-trimethyl-L-lysine [endoplasmic reticulum] | several | - | - | -
Superoxide anion transport via diffusion (nucleus) | Superoxide anion [cytosol] <-> Superoxide anion [nucleus] | several | - | - | -
O2 transport (diffusion), nucleus | O2 [cytosol] <-> O2 [nucleus] | several | - | - | -
Inositol hexakisphosphate nuclear transport  diffusion | Myo-Inositol hexakisphosphate [cytosol] <-> Myo-Inositol hexakisphosphate [nucleus] | several | - | - | -
Phosphatidate transport, nuclear | Phosphatidic acid (homo sapiens) [cytosol] <-> Phosphatidic acid (homo sapiens) [nucleus] | several | - | - | -
Phosphatidylinositol 4,5-bisphosphate nuclear transport (diffusion) | Phosphatidylinositol 4,5-bisphosphate (Homo sapiens) [cytosol] <-> Phosphatidylinositol 4,5-bisphosphate (Homo sapiens) [nucleus] | several | - | - | -
Phosphatidylinositol 4-phosphate nuclear transport (diffusion) | 1-Phosphatidyl-1D-myo-inositol 4-phosphate (Homo sapiens) [cytosol] <-> 1-Phosphatidyl-1D-myo-inositol 4-phosphate (Homo sapiens) [nucleus] | several | - | - | -
Phosphatidylinositol nuclear transport (diffusion) | Phosphatidylinositol (homo sapiens) [cytosol] <-> Phosphatidylinositol (homo sapiens) [nucleus] | several | - | - | -
Peptide (lysine) nuclear transport via diffusion | Peptidyl-L-lysine [extracellular space] <-> Peptidyl-L-lysine [nucleus] | several | - | - | -
5-diphosphatidylinositol pentakisphosphate nuclear transport (diffusion) | 5 Diphosphoinositol pentakisphosphate C6H6O27P7 [cytosol] <-> 5 Diphosphoinositol pentakisphosphate C6H6O27P7 [nucleus] | several | - | - | -
Diphosphatidylinositol tetrakisphosphate nuclear transport (diffusion) | Diphosphoinositol tetrakisphosphate C6H7O24P6 [cytosol] <-> Diphosphoinositol tetrakisphosphate C6H7O24P6 [nucleus] | several | - | - | -
Phosphate transport, nuclear | Phosphate [nucleus] <-> Phosphate [cytosol] | several | - | - | -
Inorganic triphosphate transport through nuclear pore | Inorganic triphosphate [cytosol] <-> Inorganic triphosphate [nucleus] | several | - | - | -
Retinoate transport, nuclear | Retinoate [cytosol] <-> Retinoate [nucleus] | several | - | - | -
13-cis-retinoic acid transport, nuclear | 13-cis-retinoate [cytosol] <-> 13-cis-retinoate [nucleus] | several | - | - | -
UTP diffusion in nucleus | UTP C9H11N2O15P3 [cytosol] <-> UTP C9H11N2O15P3 [nucleus] | several | - | - | -
Uridine  transport in nucleus | Uridine [cytosol] <-> Uridine [nucleus] | several | - | - | -

Subsystem: Transport, Nuclear